retinoate biosynthesis I

Source: MetaCyc pathway diagram

Processes:
1. H2O + NAD+ + an all-trans retinal-[cellular-retinol-binding-protein] => 2 H+ + all-trans-retinoate + NADH + a cellular-retinol-binding protein
   catalysed by: RalDH2; retinal dehydrogenase 3; ALHDII [cytoplasm]
2. an all-trans-retinol-(plasma-retinol-binding-protein) => a plasma retinol-binding protein + all-trans-retinol
   catalysed by: PRBP [extracellular region]
3. a cellular-retinol-binding protein + all-trans-retinol => an all-trans retinol-[cellular-retinol-binding-protein]
   catalysed by: cellular retinol-binding protein 2; CRBP
4. an all-trans retinol-[cellular-retinol-binding-protein] + NAD+ => NADH + an all-trans retinal-[cellular-retinol-binding-protein] + H+
   catalysed by: EPHD-2 [endoplasmic reticulum membrane]; RoDH-4

Identifier: PWY-6872
